Pathway figure: Sugar suppressing BR signaling to modify plant growth in light
Paper: Sugar inhibits brassinosteroid signaling by enhancing BIN2 phosphorylation of BZR1. Zhenzhen Zhang, et al. PLoS Genet. 2021 May;17(5):e1009540. PMC8153450, F5
Automatic matches of the figure's words to Homo sapiens gene names (unchecked): BIN2

Caption: In light, BR signaling inhibits BIN2 activity, which induces accumulation of active BZR1 to promote plant growth, whereas sugar induces the phosphorylation of BZR1 to suppress BR signaling probably through increasing BIN2 activity by unknown sugar signaling pathway. The black bars and arrows indicate previously reported mechanisms; the blue arrow indicates findings made in this study.
